MNXR197432: reaction in the MetaNetX namespace

Reaction: 2-hydroxy-5-chloromuconate = (3E)-2-chloro-5-oxohex-3-enedioate
Mass and charge balanced.
Compounds:
- 2-hydroxy-5-chloromuconate (MNXM1369713; seedM:cpd25590), C6H3ClO5, charge -2, SMILES O=C([O-])C(=O)C=CC(Cl)C(=O)[O-]
- (3E)-2-chloro-5-oxohex-3-enedioate (MNXM818374; metacycM:CPD-19781), C6H3ClO5, charge -2, SMILES O=C([O-])C(=O)/C=C/C(Cl)C(=O)[O-]

The same reaction in each source database:
- ModelSEED rxn48260: (2Z,4Z)-2-chloro-5-hydroxyhexa-2,4-dienedioate = (3E)-2-chloro-5-oxohex-3-enedioate
